Reaction: ADP-beta-D-ribose = cyclic ADP-beta-D-ribose + 2 H(+) + H2O
Mass and charge balanced.
Compounds:
- ADP-beta-D-ribose (MNXM1104545; chebi:191409), C15H23N5O14P2, charge 0, SMILES NC1=C2N=CN([C@@H]3O[C@H](COP(=O)(O)OP(=O)(O)OC[C@H]4O[C@@H](O)[C@H](O)[C@@H]4O)[C@@H](O)[C@H]3O)C2=NC=N1
- cyclic ADP-beta-D-ribose (MNXM1372145; chebi:73672), C15H19N5O13P2, charge -2, SMILES N=C1C2=C3N=CN1[C@@H]1O[C@H](COP(=O)([O-])OP(=O)([O-])OC[C@H]4O[C@H]([C@H](O)[C@@H]4O)N3C=N2)[C@@H](O)[C@H]1O
- H(+) (MNXM1; mnx:PROTON), H, charge 1, SMILES [H+]
- H2O (WATER; mnx:WATER), H2O, charge 0, SMILES [H]O[H]

The same reaction in each source database:
- KEGG: Cyclic ADP-ribose + H2O <=> ADP-ribose
- Rhea: cyclic ADP-beta-D-ribose + H2O = ADP-D-ribose
- SABIO-RK: H2O + Cyclic ADP-ribose = ADPribose
- ModelSEED: H2O + cADPR = ADPribose
- ModelSEED: H2O + N1-(beta-D-ribosyl)adenosine 5'(P1),5''(P2)-cyclic diphosphate = H+ + ADPribose

Names: cyclic-ADP-ribose hydrolase; NAD(+) glycohydrolase; ADP-ribosyl cyclase/cyclic ADP-ribose hydrolase
EC numbers: 3.2.2.5 (NAD(+) glycohydrolase); 3.2.2.6 (ADP-ribosyl cyclase/cyclic ADP-ribose hydrolase)
Source identifiers: KEGG R10630, Rhea 38615, SABIO-RK 7315, ModelSEED rxn40378, ModelSEED rxn46194
MetaNetX MNXR198079
